Distribution of somatic and germinal mutations within CD95 protein sequence
The CD95/CD95L Signaling Pathway: A Role in Carcinogenesis. Amélie Fouqué, et al. Cancer Immunology. 2020 Jan 3 :171-188. PMC7122270, F3
